beta-Citronellol (cpd06740) in ModelSEED biochemistry

formula C10H20O, charge 0, mass 156.0; SMILES CC(C)=CCC[C@@H](C)CCO; InChIKey QMVPMAAFGQKVCJ-SNVBAGLBSA-N

Synonyms: (+)-beta-citronellol; (R)-(+)-citronellol; (R)-(+)-Citronellol; (R)-(+)-beta-citronellol

KEGG C09849; MetaCyc CPD-12877

Consumed in:
- NADP + beta-Citronellol <=> NADPH + H+ + (R)-(+)-Citronellal (rxn07873, EC 1.1.1.183, 1.1.1.71)
- beta-Citronellol => Geranyldiphosphate (rxn11907)
- NADP + beta-Citronellol => NADPH + 3 H+ + 4-isopropylcyclohexenecarbaldehyde (rxn35866, EC 1.1.1.71)
- NAD + beta-Citronellol => NADH + 3 H+ + 4-isopropylcyclohexenecarbaldehyde (rxn35867, EC 1.1.1.71)
- NAD + beta-Citronellol <=> NADH + H+ + (R)-(+)-Citronellal (rxn35926, EC 1.1.1.71)
- NADP + beta-Citronellol <=> NADPH + H+ + (S)-(-)-Citronellal (rxn35927, EC 1.1.1.71)
- NAD + beta-Citronellol <=> NADH + H+ + (S)-(-)-Citronellal (rxn35928, EC 1.1.1.71)
- NADP + H+ + beta-Citronellol <=> NADPH + Decanal (rxn35929, EC 1.1.1.71)
- NAD + H+ + beta-Citronellol <=> NADH + Decanal (rxn35930, EC 1.1.1.71)
- NADP + beta-Citronellol <=> NADPH + 3 H+ + Geranial (rxn35931, EC 1.1.1.71)
- NAD + beta-Citronellol <=> NADH + 3 H+ + Geranial (rxn35932, EC 1.1.1.71)